L-ala-L-leu (cpd29698) in ModelSEED biochemistry

formula C9H18N2O3, charge 0

Formed in:
- H2O [inside] + ATP [inside] + L-ala-L-leu [outside] => ADP [inside] + Phosphate [inside] + H+ [inside] + L-ala-L-leu [inside] (rxn30266)
- L-ala-L-leu [inside] <=> L-ala-L-leu [outside] (rxn30267)
Consumed in:
- H2O + L-ala-L-leu <=> L-Alanine + L-Leucine (rxn30240)